DNA polymerase II small subunit
KEGG ortholog K02323
Symbol: polB
EC: 2.7.7.7

Pathways
- DNA replication (map03030)

Functional classification
- KEGG Orthology (KO) > Brite Hierarchies > Protein families: genetic information processing > DNA replication proteins
- Enzymes > 2. Transferases > 2.7  Transferring phosphorus-containing groups > 2.7.7  Nucleotidyltransferases > 2.7.7.7  DNA-directed DNA polymerase
- DNA replication proteins > Prokaryotic type > DNA Replication Elongation Factors > Elongation factors (archaeal) > D-family DNA polymerases
- DNA polymerases [br01612.html] > DNA polymerases in prokaryotes, eukaryotes and viruses

Cross-references
- COG: COG1311
- GO: 0003887

References
- Ishino Y et al. A novel DNA polymerase family found in Archaea. J Bacteriol 180:2232-6 (1998) PMID:9555910
- Yamasaki K et al. Solution structure of the N-terminal domain of the archaeal D-family DNA polymerase small subunit reveals evolutionary relationship to eukaryotic B-family polymerases. FEBS Lett 584:3370-5 (2010) doi:10.1016/j.febslet.2010.06.026
